# Mnx1 (motor neuron and pancreas homeobox 1)

Organism: Mus musculus
Source: PhosphoSitePlus regulatory sites

Modified sites with a known effect (2):
- S78 phosphorylation: GDRLRAEsPSPPRLL | function: molecular association, regulation; intracellular localization | process: cell motility, altered; transcription, inhibited | protein binding: NONO (induced) | other binding: DNA (induced) | note: nuclear localization; nuclear localization, inhibits Cbl-b transcription | PMID 24425879; 26342078
- S80 phosphorylation: RLRAESPsPPRLLAA | function: molecular association, regulation; intracellular localization | process: cell motility, altered; transcription, inhibited | protein binding: NONO (induced) | other binding: DNA (induced) | note: nuclear localization; nuclear localization, inhibits Cbl-b transcription | PMID 24425879; 26342078

Protein type: DNA-binding
UniProt: Q9QZW9
